Pathway figure: Synaptic vesicle recycling and PD genes
Paper: Synaptojanin 1 Mutation in Parkinson's Disease Brings Further Insight into the Neuropathological Mechanisms. Valérie Drouet, et al. Biomed Res Int. 2014;2014:289728. PMC4181773, F2

Caption: Synaptic vesicle recycling and PD genes. Schematic representation of a presynaptic terminal showing the PD genes (red boxes) and their role in synaptic vesicle recycling. (a) During endocytosis, invagination of the clathrin-coated membrane requires endophilin. Endophilin harbors several SH3 domains, which can interact with SYNJ1 PRD domain and/or parkin. (b) LRRK2 phosphorylates endophilin leading to dissociation of the later from clathrin-coated vesicles. (c) Once recruited to the coated vesicles through endophilin, SYNJ1 dephosphorylates PI4,5P into PI, shedding clathrin and its adaptor from the bilayer. (d) Uncoating of the vesicles also requires auxilin intervention and subsequent chaperoning of clathrin molecules. Then, the postendocytic vesicles can return to the reserve pool, where they undergo clustering, or return directly to the release site and enter in an exocytosis step. (e) Synaptic vesicles are docked and then fused to the membrane by means of a multiprotein complex including synaptobrevin and αSYN. (f) PTEN is a lipid phosphatase, which is inhibited by DJ-1, and can increase levels of the mitochondrial PINK1 protein. This pathway is involved in NMDA receptor signaling. (g) Proper mitochondrial functioning leads to ATP synthesis, necessary to mobilize the reserve pool of vesicles during synapse stimulation. PI4,5P: phosphatidylinositol 4,5-bisphosphates; PI: phosphatidylinositol; ATP: adenosine triphosphate; SYNJ1: synaptojanin 1; LRRK2: leucine-rich repeat serine/threonine-protein kinase 2; PTEN: phosphatase and tensin homologue; PINK1: PTEN induced putative kinase 1; DJ-1: Parkinson's disease protein 7; αSYN: alpha-synuclein.
